Relations of Homo sapiens CDH4 in Comparative Toxicogenomics Database, through Pathway Commons
Gene-to-gene relations here were derived automatically, often by joining two papers through a shared chemical. They need not mean that one gene acts on the other.

CDH4 is affected by 2-palmitoylglycerol [PMID 37199045]; 8-Br-cAMP [PMID 22079614]; Aflatoxin B2 alpha [PMID 30157460]; Arsenic [PMID 25304211]; CGP 52608 [PMID 28238834]; Nor-9-carboxy-delta9-THC [PMID 30521419]; acrylamide [PMID 32763439]; aflatoxin B1 [PMID 30157460]; aristolochic acid A [PMID 33212167]; benzo[a]pyrene [PMID 27901495, 30157460]; benzo[a]pyrene diol epoxide I [PMID 20382639]; benzo[e]pyrene [PMID 30157460]; bisphenol A [PMID 31601247]; butanal [PMID 26079696]; cisplatin [PMID 25270620, 27392435]; fulvestrant [PMID 31601247]; geldanamycin [PMID 26705709]; irinotecan [PMID 18927307]; lead(0) [PMID 31636367]; methapyrilene [PMID 30157460]; methotrexate [PMID 17379860]; mono(2-ethylhexyl) phthalate [PMID 36695872]; niclosamide [PMID 36318118]; paracetamol [PMID 22230336, 26690555]; potassium chromate [PMID 22714537].
CDH4 is affected by silicon dioxide [PMID 23806026, 25895662]; sodium arsenite [PMID 28589171, 29301061, 29361514, 34032870]; sunitinib [PMID 31533062]; temozolomide [PMID 31758290]; trichostatin A [PMID 24935251]; urethane [PMID 28818685]; valproic acid [PMID 25979313, 29154799]; zoledronic acid [PMID 24714768].
CDH4 is in a complex with RORA.